Drug: Desipramine (INN)
KEGG drug D07791

Properties:
Formula: C18H22N2
Exact mass: 266.1783
Mol weight: 266.38

Efficacy:
Antidepressant, Serotonin-noradrenaline reuptake inhibitor (SNRI)

Targets:
SLC6A2 (NAT1)
SLC6A4 (HTT)

Pathways of the targets:
Synaptic vesicle cycle (hsa04721)
Serotonergic synapse (hsa04726)

Class:
Neuropsychiatric agent
DG01730  Non-selective monoamine reuptake inhibitor
DG01728  Tricyclic antidepressant

Classification:
Anatomical Therapeutic Chemical (ATC) classification > N NERVOUS SYSTEM > N06 PSYCHOANALEPTICS > N06A ANTIDEPRESSANTS > N06AA Non-selective monoamine reuptake inhibitors > N06AA01 Desipramine
Drug groups > Neuropsychiatric agent > DG01730  Non-selective monoamine reuptake inhibitor > DG00927  Desipramine
Drug groups > Neuropsychiatric agent > DG01728  Tricyclic antidepressant > DG00927  Desipramine
Target-based classification of drugs > Transporters > Solute carrier family > SLC6 > SLC6A2 (NAT1)
Target-based classification of drugs > Transporters > Solute carrier family > SLC6 > SLC6A4 (HTT)
Prodrugs [br08324.html]

Comment:
Same as: C06943
ATC code: N06AA01
Chemical structure group: DG00927
Product (DG00927): D00812<US>

Cross-references:
CAS: 50-47-5
PubChem: 96024488
ChEBI: 47781
PDB-CCD: DSM[PDBj]
LigandBox: D07791
NIKKAJI: J8.596K
